# CadR-PbrR regulon

Organism: Ralstonia eutropha H16
Source: RegPrecise 3
Regulator type: Transcription factor
Regulation mode: activator
Size: 2 genes in 2 operons
Method: comparative genomics reconstruction; positions are relative to the first gene's start codon

Regulated operons:
Operon cadR
  Site: ACCCTGTAGTAGTTACAGGGT at -42 (score 6.1)
  cadR (H16_A3607): Cadmium resistance transcriptional regulator, MerR family
Operon cadA
  Site: ACTCTGTAGTCGCTACAGGGT at -61 (score 6.4)
  cadA (H16_B1644): Lead, cadmium, zinc and mercury transporting ATPase (EC 3.6.3.3)

Biological process: Lead resistance; Cadmium resistance
Effector: Lead ion, (Pb2+); Cadmium, ion (Cd2+)
Regulator family: MerR
Regulator locus tag: H16_A3607
Regulog: CadR-PbrR - Ralstonia
